Cg1831 regulon
Corynebacterium glutamicum ATCC 13032, RegPrecise 3

Biological process: Iron homeostasis
Regulator family: ArsR
Regulator locus tag: cg1831
Regulog: Cg1831 - Corynebacteriaceae
Regulator type: Transcription factor
Regulation mode: repressor
Size: 4 genes in 2 operons
Method: comparative genomics reconstruction; positions are relative to the first gene's start codon

Regulated operons:
Operon cg1832-cg1833-cg1834
  Site: AGTCAAATGATCATTTGAGT at -34 (score 6.5)
  cg1832: Predicted Fe-siderophore ABC transporter, permease protein
  cg1833: Predicted Fe-siderophore ABC transporter, substrate-binding protein
  cg1834: Predicted Fe-siderophore ABC transporter, ATP-binding protein
Operon cg1831
  Site: ACTCAAATGATCATTTGACT at -40 (score 6.5)
  cg1831: Predicted Fe-siderophore transport transcriptional regulator, MerR family
